Genetic alterations induce metabolic reprogramming in PDAC
The interactive role of inflammatory mediators and metabolic reprogramming in pancreatic cancer. Yuuki Ohara, et al. Trends Cancer. ;8(7):556-569. PMC9233125, F2

Mutant KRAS induces the transcription of Myc via the MAPK pathway increasing rate-limiting glycolytic enzymes, such as RPIA known to sustain nucleotide synthesis. In KRAS mutant tumors, p53 triggers the accumulation of α-ketoglutarate (α-KG) and acts as a substrate for 5-hydroxymethylcytosine (5hmC), which leads to chromatin modification resulting in increased cell differentiation and a decrease in cell fitness. Mutant KRAS can stimulate macropinocytosis and autophagy to recycle the necessary nucleotides, fatty acids, sugar, and amino acids required for cell turn over. KRAS mutations also provide near perfect conditions for cancer cells to thrive by elevating the levels of glucose and glycolytic intermediates, cellular redox potential, as well as fatty acids and glutamine uptake.

Possible Homo sapiens genes, matched automatically to the figure's text: KRAS, MYC, RPIA
